Network Pharmacology and Bioinformatics Methods Reveal the Mechanism of Zao-Jiao-Ci in the Treatment of LSCC
Network Pharmacology and Bioinformatics Methods Reveal the Mechanism of Zao-Jiao-Ci in the Treatment of LSCC. Feng Xiang, et al. J Oncol. 2021;2021:8862821. PMC8257394, F4

Identification of key targets for ZJC against LSCC. (a) PPI of ZJC targets. (b) PPI of DEGs in LSCC. (c) The intersections of the two PPI networks of ZJC and DEGs. (d) Topological screening of the interactive PPI network based on degree and betweenness centrality. The same type of the signaling pathway is represented by nodes of the same color, and the size of the node represents the significance of the signaling pathway. The higher the significance of the signaling pathway is, the larger the node is, indicating that the importance of the pathway is higher.

Text mining of the figure suggests these Homo sapiens genes: OSM, PATJ, GALNS, ADAM12, VWF, TSHR, NRG1, NAPA, TCHP, RPL4, EZR, APCS, CRK, TH, CTSA, BANP, AN, BUB1, PEPD, USP42
